Target: CCR8
Organism: Homo sapiens
Identifier: P51685
Protein name: C-C chemokine receptor type 8

Regulation collected from pathway and interaction resources:
- CCL1 (C-C motif chemokine 1) activates CCR8 [CellCall, CellChatDB, CellPhoneDB, CellTalkDB, DIP, DLRP, Fantom5, Guide2Pharma, HPMR, HPRD, ICELLNET, InnateDB, KEGG, KEGG-MEDICUS, Kirouac2010, Ramilowski2015, SIGNOR, STRING, Wang, connectomeDB2020, iTALK, scConnect; PMID 10419462, 11154210, 12645948, 12967681, 16221874, 9211859, 10910894, 11470772, 9469461, 9207005, 10699158]
- CCL17 (C-C motif chemokine 17) activates CCR8 [CellCall, CellTalkDB, DIP, DLRP, Fantom5, HPRD, Ramilowski2015, STRING, Wang, connectomeDB2020, iTALK; PMID 10699158, 12832759, 9521068, 10910894]
- CCL16 (C-C motif chemokine 16) activates CCR8 [CellCall, CellPhoneDB, CellTalkDB, Cellinker, DIP, Fantom5, HPRD, ICELLNET, Ramilowski2015, STRING, Wang, connectomeDB2020, iTALK; PMID 10910894, 22633458]
- CCL18 (C-C motif chemokine 18) activates CCR8 [CellCall, CellPhoneDB, CellTalkDB, ICELLNET, InnateDB, LRdb, Wang, connectomeDB2020; PMID 24218476, 23999500]
- CCL4 (C-C motif chemokine 4) activates CCR8 [CellCall, CellTalkDB, DLRP, EMBRACE, Fantom5, HPRD, KEGG-MEDICUS, Ramilowski2015, Wang, connectomeDB2020, iTALK; PMID 9521068, 10699158]
- CCL4L1 (C-C motif chemokine 4-like) activates CCR8 [EMBRACE, Ramilowski2015, Wang; PMID 9521068]
- Signalling regulators without a cited paper, each activates CCR8: CCL11, CCL13, CCL14, CCL15, CCL19, CCL20, CCL21, CCL22, CCL23, CCL24, CCL25, CCL26, CCL27, CCL28, CCL3L1, CCL5, CCL7, CX3CL1, CXCL1, CXCL10, CXCL11, CXCL12, CXCL13, CXCL14, CXCL16, CXCL2, CXCL3, CXCL5, CXCL6, CXCL9, GRK1, GRK2, GRK3, GRK4, GRK5, GRK6, GRK7, PF4, PF4V1, PPBP, XCL1, XCL2 [Wang]; CCL2, CCL3, CXCL8 [KEGG-MEDICUS, Wang]; CCL8 [Guide2Pharma, Wang]

Intercellular roles and location: cell surface, extracellular, intracellular, plasma membrane, plasma membrane transmembrane, receptor, transmembrane